MNXR178411: RXN0-291.c

Reaction: pyruvate (MNXM23) + EG11088-MONOMER (MNXM511678) = MONOMER-59 (MNXM570846)
Not balanced or not checked.

The same reaction in each source database:
- ModelSEED rxn28638 (RXN0-291.c): Pyruvate + EG11088-MONOMER = MONOMER-59
